Bmper (MGI:MGI:1920480)
GO-CAM causal activity model. Organism: Mus musculus.

Annotated activities:
- Bmper acts causally upstream of or within inner ear development [PMID 21795542]
- Bmper acts causally upstream of or within negative regulation of BMP signaling pathway [PMID 12897139]
- Bmper has protein binding; input Bmp6 [PMID 12897139]
- Bmper has protein binding; input Bmp2 [PMID 12897139]
- Bmper has protein binding; input Bmp4 [PMID 12897139]
Other statements:
- Bmper (located in extracellular region) [PMID 12897139]